A proposed model of molecular targets of Luteolin (Lut) in preventing MG-induced apoptosis
Luteolin, a natural flavonoid, inhibits methylglyoxal induced apoptosis via the mTOR/4E-BP1 signaling pathway. Yi Liu, et al. Sci Rep. 2017;7:7877. PMC5554232, F5

A proposed model of molecular targets of Luteolin (Lut) in preventing MG-induced apoptosis. Our study found that Lut prevents MG-induced apoptosis by decreasing protein phosphorylation of mTOR, and 4E-BP1 in PC12 cells. Furthermore, our study also confirmed the mTOR/4E-BP1 signaling pathway modulates apoptosis and regulates the expression of the pro-apoptotic protein Bax in PC12 cells. This suggests that Lut prevented MG-induced cell apoptosis and decreased the expression of the pro-apoptotic Bax protein and Cyt C and casepase-3 through inhibiting mTOR/4E-BP1 signaling pathway.

Candidate Homo sapiens genes, from OCR of the figure and alias matching: EIF4EBP1, MTOR, APAF1, BAX
